Craniofacial development enabled by hspa8 Drer
Organism: Danio rerio
Type: Gene Ontology causal activity model

Activities:
1. activity of hspa8 [PMID 36226668]
   is causally upstream of or within cranial skeletal system development [PMID 36226668]

Gene products: hspa8